Fatty acid biosynthesis in Pseudomonas putida (strain ATCC 700007 / DSM 6899 / JCM 31910 / BCRC 17059 / LMG 24140 / F1)

Class: Lipid metabolism

Member: Acyl carrier protein, gene acpP (Pput_3799), UniProt A5W713
  Location: Cytoplasm
  Function: Carrier of the growing fatty acid chain in fatty acid biosynthesis.
  Evidence for the pathway: by sequence model
Member: 3-hydroxydecanoyl-[acyl-carrier-protein] dehydratase, gene fabA (Pput_1694), UniProt A5W140, EC 4.2.1.59, 5.3.3.14
  a (3R)-hydroxyacyl-[ACP] = a (2E)-enoyl-[ACP] + H2O [RHEA:13097]
  (3R)-hydroxydecanoyl-[ACP] = (2E)-decenoyl-[ACP] + H2O [RHEA:41860]
  (2E)-decenoyl-[ACP] = (3Z)-decenoyl-[ACP] [RHEA:23568]
  Location: Cytoplasm
  Evidence for the pathway: by sequence model
Member: Enoyl-[acyl-carrier-protein] reductase [NADH], gene fabV (Pput_4497), UniProt A5W907, EC 1.3.1.9
  a 2,3-saturated acyl-[ACP] + NAD(+) = a (2E)-enoyl-[ACP] + NADH + H(+) [RHEA:10240]
  Evidence for the pathway: by sequence model
